EC 1.14.14.90: isoflavone 2'-hydroxylase (BRENDA)
Synonyms: AmI2'H, CYP Ge-3, CYP81E, CYP81E1, CYP81E11, CYP81E12, CYP81E13, CYP81E42, EC 1.14.13.89, I2'H, isoflavone 2'-monooxygenase, LjCY-2 protein, MtCYP81E7
KEGG pathways: Biosynthesis of secondary metabolites; Isoflavonoid biosynthesis
MetaCyc pathways: (-)-glycinol biosynthesis; coumestrol biosynthesis; wighteone and luteone biosynthesis

Akashi, T.; Aoki, T.; Ayabe, S.I. CYP81E1, a cytochrome P450 cDNA of licorice (Glycyrrhiza echinata L.), encodes isoflavone 2'-hydroxylase (1998), Biochem. Biophys. Res. Commun., 251, 67-70.
Organisms: Glycyrrhiza echinata, Glycyrrhiza echinata L.
Protein: CYP81E1 (P93147) (L.) [Glycyrrhiza echinata, Glycyrrhiza echinata L.]
Natural substrates and products: the enzyme is involved in the biosynthesis of isoflavonoid-derived antimicrobial compounds of legumes [Glycyrrhiza echinata, Glycyrrhiza echinata L.]
Substrates and products: daidzein + [reduced NADPH-hemoprotein reductase] + O2 -> 2'-hydroxydaidzein + [oxidized NADPH-hemoprotein reductase] + H2O [Glycyrrhiza echinata, Glycyrrhiza echinata L.]; formononetin + [reduced NADPH-hemoprotein reductase] + O2 -> 2'-hydroxyformononetin + [oxidized NADPH-hemoprotein reductase] + H2O [Glycyrrhiza echinata, Glycyrrhiza echinata L.]; genistein + [reduced NADPH-hemoprotein reductase] + O2 -> 2'-hydroxygenistein + [oxidized NADPH-hemoprotein reductase] + H2O [Glycyrrhiza echinata, Glycyrrhiza echinata L.]; no activity with naringenin (5,7,4'-trihydroxyflavanone), liquiritigenin (7,4'-dihydroxyflavanone), trans-cinnamic acid and 4-coumaric acid [Glycyrrhiza echinata, Glycyrrhiza echinata L.]
Cofactors: cytochrome P450 [Glycyrrhiza echinata]
Cloning: expression in Saccharomyces cerevisiae [Glycyrrhiza echinata]
Names used: CYP Ge-3 [Glycyrrhiza echinata]; CYP81E1 [Glycyrrhiza echinata]; isoflavone 2'-monooxygenase [Glycyrrhiza echinata]

Shimada, N.; Akashi, T.; Aoki, T.; Ayabe, S.i. Induction of isoflavonoid pathway in the model legume Lotus japonicus: molecular characterization of enzymes involved in phytoalexin biosynthesis (2000), Plant Sci., 160, 37-47.
Organisms: Lotus japonicus
Natural substrates and products: the enzyme is essential for isoflavan pterocarpan phytoalexin biosynthesis
Source tissue: seedling (activity increases 10 h after elicitation with reduced glutathione. Only a low level of transcription is observed in untreated seedlings)
Cloning: expression in yeast
Names used: I2'H; LjCY-2 protein

Nakamura, K.; Akashi, T.; Aoki, T.; Kawaguchi, K.; Ayabe, S. Induction of isoflavonoid and retrochalcone branches of the flavonoid pathway in cultured Glycyrrhiza echinata cells treated with yeast extract (1999), Biosci. Biotechnol. Biochem., 63, 1618-1620.
Organisms: Glycyrrhiza echinata, Glycyrrhiza echinata AK-1
Protein: CYP81E1 (P93147) (AK-1) [Glycyrrhiza echinata, Glycyrrhiza echinata AK-1]
Natural substrates and products: the enzyme is involved in biosynthesis of flavonoids [Glycyrrhiza echinata, Glycyrrhiza echinata AK-1]
Source tissue: cell suspension culture (suspension, induction with yeast extract) [Glycyrrhiza echinata]

Liu, C.J.; Huhman, D.; Sumner, L.W.; Dixon, R.A. Regiospecific hydroxylation of isoflavones by cytochrome p450 81E enzymes from Medicago truncatula (2003), Plant J., 36, 471-484.
Organisms: Medicago truncatula
Protein: CYP81E7 (Q6WNR0)
Substrates and products: 3'-hydroxyformononetin + [reduced NADPH-hemoprotein reductase] + O2 -> 2',3'-dihydroxyformononetin + [oxidized NADPH-hemoprotein reductase] + H2O (4.7% of the activity with biochanin A); biochanin A + [reduced NADPH-hemoprotein reductase] + O2 -> 2'-hydroxybiochanin A + [oxidized NADPH-hemoprotein reductase] + H2O; daidzein + [reduced NADPH-hemoprotein reductase] + O2 -> 2'-hydroxydaidzein + [oxidized NADPH-hemoprotein reductase] + H2O (18.6% of the activity with biochanin A; product: + low concentrations of 3'-hydroxydaidzein); formononetin + [reduced NADPH-hemoprotein reductase] + O2 -> 2'-hydroxyformononetin + [oxidized NADPH-hemoprotein reductase] + H2O (37.2% of the activity with biochanin A); genistein + [reduced NADPH-hemoprotein reductase] + O2 -> 2'-hydroxygenistein + [oxidized NADPH-hemoprotein reductase] + H2O (10.2% of the activity with biochanin A; product: + low concentrations of 3'-hydroxygenistaien); no activity with isoformononetin, prunetin, 6,7,4'-trihydroxyisoflavone, 3',4',7-trihydroxyisoflavone
Cofactors: cytochrome P450
KM: 0.051 mM for Biochanin A (pH 8.0); 0.067 mM for formononetin (pH 8.0)
kcat: 0.015 s-1 for formononetin (pH 8.0); 0.033 s-1 for Biochanin A (pH 8.0)
Localisation: endoplasmic reticulum
Source tissue: root
pH optimum: 8
Cloning: expression in yeast strain WAT11
Names used: I2'H; MtCYP81E7

Gholampour, H.; Ghayeb Zamharir, M.; Karimi, J.; Farrokhi, N.; Alizadeh, A.; Taheri, P. Identification of genes expressed differentially in grapefruit infected with Candidatus liberibacter asiaticus in the late stage of disease (2014), J. Phytopathol., 162, 811-819 .
Organisms: Citrus x paradisi
Expression: the gene is upregulated during infection by Candidatus Leiberibacter asiaticus (up-regulated)

Uchida, K.; Akashi, T.; Aoki, T. Functional expression of cytochrome P450 in Escherichia coli An approach to functional analysis of uncharacterized enzymes for flavonoid biosynthesis (2015), Plant Biotechnol., 32, 205-213 .
Organisms: Glycine max
Protein: CYP81E11 (Q2LAL0) (cv. Tamba Kurodaizu; CYP81E11 (Q2LAL0): cv. Tamba Kurodaizu)
Natural substrates and products: daidzein + [reduced NADPH-hemoprotein reductase] + O2 -> 2'-hydroxydaidzein + [oxidized NADPH-hemoprotein reductase] + H2O; genistein + [reduced NADPH-hemoprotein reductase] + O2 -> 2'-hydroxygenistein + [oxidized NADPH-hemoprotein reductase] + H2O
Substrates and products: no activity with formononetin, cf. EC 1.14.13.53, 4'-methoxyisoflavone 2'-hydroxylase
Cofactors: cytochrome P-450; heme; NADPH-hemoprotein reductase (A flavoprotein containing both FMN and FAD. This enzyme catalyses the transfer of electrons from NADPH, an obligatory two-electron donor, to microsomal P-450 monooxygenases, EC 1.14.14._)
Activators (+): protein CPR (is an essential redox partner for functional expression of CYP)
Cloning: dual plasmid method development for functional expression of plant CYPs in Escherichia coli, method and culture conditions optimization, overview. Gene CYP81E11, DNA and amino acid sequence determination and analysis, recombinant expression of the transmembrane-domain truncated CYP enzyme in Escherichia coli strain C41(DE3) and coexpression with CPR from Lotus japonicus as a discrete polypeptide. The optimal temperature is 25°C, addition of the heme precursor 5-aminolevulinic acid is essential for functional expression of CYP81E11; dual plasmid method development for functional expression of plant CYPs in Escherichia coli, method and culture conditions optimiztaion, overview. Gene CYP81E12, DNA and amino acid sequence determination and analysis, recombinant expression of the transmembrane-domain truncated CYP enzyme in Escherichia coli strain C41(DE3) and coexpression with CPR from Lotus japonicus as a discrete polypeptide. The optimal temperature is 25°C, addition of the heme precursor 5-aminolevulinic acid is essential for functional expression of CYP81E12; dual plasmid method development for functional expression of plant CYPs in Escherichia coli, method and culture conditions optimiztaion, overview. Gene CYP81E13, DNA and amino acid sequence determination and analysis, recombinant expression of the transmembrane-domain truncated CYP enzyme in Escherichia coli strain C41(DE3) and coexpression with CPR from Lotus japonicus as a discrete polypeptide. The optimal temperature is 25°C, addition of the heme precursor 5-aminolevulinic acid is essential for functional expression of CYP81E13
Names used: CYP81E; CYP81E11; CYP81E12; CYP81E13; I2'H

Chen, J.; Yuan, H.; Zhang, L.; Pan, H.; Xu, R.; Zhong, Y.; Chen, J.; Nan, P. Cloning, expression and purification of isoflavone-2'-hydroxylase from Astragalus membranaceus Bge. Var. mongolicus (Bge.) Hsiao (2015), Protein Expr. Purif., 107, 83-89 .
Organisms: Astragalus membranaceus
Protein: W5S082 (var. mongolicus)
Cofactors: cytochrome P-450; NADPH-hemoprotein reductase (A flavoprotein containing both FMN and FAD. This enzyme catalyses the transfer of electrons from NADPH, an obligatory two-electron donor, to microsomal P-450 monooxygenases, EC 1.14.14._)
Function: metabolism (the enzyme is involved in isoflavonoid biosynthesis); physiological function (the enzyme promotes the accumulation of medicarpin malonyl glucoside)
Localisation: membrane (transmembrane enzyme)
Source tissue: AmI2'H is expressed throughout the entire plant
Variants: modification of the gene sequence to facilitate protein expression and increase protein solubility, removal of the N-terminal membrane binding motif to enhance protein solubility
Subunits: secondary structure analysis of AmI2'H
Cloning: gene AmI2'H or CYP81E42, DNA and amino acid sequence determination and analysis, recombinant expression of truncated enzyme, lacking the N-terminal membrane binding motif, in Escherichia coli strain BL21(DE3). Expression of the enzyme without removal of the transmembrane domain or insertion of the hydrophilic peptide AKKTSSKGKL is unsuccessful
Purification: recombinant truncated enzyme, lacking the N-terminal membrane binding motif, from Escherichia coli strain BL21(DE3) by nickel affinity chromatography
Names used: AmI2'H; CYP81E42